Organism: Vibrio cholerae serotype O1 (strain M66-2)

Member: Fatty acid oxidation complex subunit alpha, gene fadB (VCM66_2678), UniProt C3LSI3, EC 4.2.1.17, 5.1.2.3, 5.3.3.8, 1.1.1.35
  a (3S)-3-hydroxyacyl-CoA + NAD(+) = a 3-oxoacyl-CoA + NADH + H(+) [RHEA:22432]
  a (3S)-3-hydroxyacyl-CoA = a (2E)-enoyl-CoA + H2O [RHEA:16105]
  a 4-saturated-(3S)-3-hydroxyacyl-CoA = a (3E)-enoyl-CoA + H2O [RHEA:20724]
  (3S)-3-hydroxybutanoyl-CoA = (3R)-3-hydroxybutanoyl-CoA [RHEA:21760]
  a (3Z)-enoyl-CoA = a 4-saturated (2E)-enoyl-CoA [RHEA:45900]
  a (3E)-enoyl-CoA = a 4-saturated (2E)-enoyl-CoA [RHEA:45228]
  Evidence for the pathway: by sequence model

Pathway: fatty acid beta-oxidation (lipid metabolism) in Vibrio cholerae serotype O1 (strain M66-2).
